N-Acetylneuraminate 9-phosphate (cpd03733) in ModelSEED biochemistry

formula C11H17NO12P, charge -3, mass 387.0; SMILES CC(=O)N[C@H]1[C@H]([C@H](O)[C@H](O)COP(=O)([O-])[O-])O[C@](O)(C(=O)[O-])C[C@@H]1O; InChIKey SQMNIXJSBCSNCI-PFQGKNLYSA-K

Synonyms: N-acetyl-beta-neuraminate 9-phosphate; N-acetyl-beta-neuraminate-9-P; N-acetyl-beta-neuraminic acid 9-phosphate; N-acetylneuraminate-9-P; N-acetylneuraminate-9-phosphate; N-acetylneuraminic acid-9-phosphate

KEGG C06241; MetaCyc N-ACETYL-NEURAMINATE-9P; BiGG acnamp

Formed in:
- H2O + Phosphoenolpyruvate + N-Acetylmannosamine 6-phosphate => Phosphate + N-Acetylneuraminate 9-phosphate (rxn03064, EC 2.5.1.56, 2.5.1.57)
Consumed in:
- H2O + N-Acetylneuraminate 9-phosphate <=> Phosphate + Neu5Ac (rxn01317, EC 3.1.3.29)
- H2O + N-Acetylneuraminate 9-phosphate => Phosphate + N-Acetyl-alpha-neuraminate (rxn15256, EC 3.1.3.29)
- H2O + N-Acetylneuraminate 9-phosphate => Phosphate + N-Acetyl-beta-neuraminate (rxn15257, EC 3.1.3.29)